iEC1372_W3110: Iron uptake and metabolism
Organism: Escherichia coli str. K-12 substr. W3110
1 reaction and 3 genes.
The model file names no subsystems; reactions are grouped by the subsystem or pathway that their identifiers have in BiGG, VMH, KEGG or MetaCyc, so a group may be only a fragment of its pathway.

1. Flavodoxin reductase (NADPH) (FLDR2)
   2 Flavodoxin semi oxidized + NADPH => 2 Flavodoxin reduced + H+ + NADP+  (cytosol)
   Genes: (Y7U_RS03545 and Y7U_RS17420) or (Y7U_RS15040 and Y7U_RS17420)